Curated chemical-gene interactions, Comparative Toxicogenomics Database
Organism: organism not stated

The compound results in decreased activity of protein:
- HIF1A (PMID 29741670)

Compound: Acriflavine (MeSH D000167)
